protein-Nomega-(1-hydroxy-2-oxopropyl)-L-arginine hydrolase
KEGG reaction R11562

Equation:
Protein Nomega-(1-hydroxy-2-oxopropyl)-L-arginine + H2O <=> Protein-L-arginine + Lactate

Compounds:
  H2O (C00001, H2O)
  Protein-L-arginine (C00613, C7H13N5O2R2)
  Lactate (C01432, C3H6O3)
  Protein Nomega-(1-hydroxy-2-oxopropyl)-L-arginine (C21466)

Substrate-product pairs:
  Protein-L-arginine / Protein Nomega-(1-hydroxy-2-oxopropyl)-L-arginine (RC00447)
  Lactate / Protein Nomega-(1-hydroxy-2-oxopropyl)-L-arginine (RC03469)

Enzymes:
  protein deglycase (EC 3.5.1.124)

Cross-references:
  RHEA: 49551
